Organism: Mus musculus
Source: PhosphoSitePlus regulatory sites

Modified sites with a known effect (4):
- Y596 phosphorylation: LNQGVRTyVDPFTYE | domain EphA2_TM | function: enzymatic activity, induced | process: cell motility, altered; cytoskeletal reorganization | note: YY->EE mutation induced receptor clustering that induced growth cone collapse and axonal guidance problems.; in vitro | PMID 10848605; 16102535
- Y602 phosphorylation: TYVDPFTyEDPNQAV | domain EphA2_TM | function: enzymatic activity, induced | process: cell motility, altered; cytoskeletal reorganization | note: YY->EE mutation induced receptor clustering that induced growth cone collapse and axonal guidance problems.; in vitro | PMID 10848605; 16102535
- Y779 phosphorylation: EDDPEAAyTTRGGKI | domain PK_Tyr_Ser-Thr | function: enzymatic activity, induced | process: cell cycle regulation; cell motility, altered | PMID 10848605; 18515860
- Y928 phosphorylation: QAIKMDRyKDNFTAA | domain SAM_2 | function: activity, inhibited | process: cell adhesion, altered | PMID 14742708

Protein: Epha4 (Eph receptor A4)
Protein type: EC 2.7.10.1; KINASE; Kinase, protein; Membrane protein, integral; Protein kinase, TK; Protein kinase, tyrosine (receptor)
UniProt: Q03137
